PTPRR (protein tyrosine phosphatase, receptor type, R)
Signalling relations curated in SPIKE. Organism: Homo sapiens.

- Interacts with: MAPK3 [PMID 9857190]; MAPK1 (IP) [PMID 9857190]; PTPRR [PMID 15978577]; PTPRR [PMID 15978577]